Organism: Shewanella sp MR-4
Source: RegPrecise 3
Regulator type: Transcription factor
Regulation mode: repressor
Size: 5 genes in 2 operons
Method: comparative genomics reconstruction; positions are relative to the first gene's start codon

Regulated operons:
- bioA. Site: CTGTCAACG-(15)-GGTTTACCA at -66 (score 7.8). Genes: bioA (Shewmr4_2360): Adenosylmethionine-8-amino-7-oxononanoate aminotransferase (EC 2.6.1.62).
- bioB-bioF-bioC-bioD. Site: TGGTAAACC-(15)-CGTTGACAG at -89 (score 7.8). Genes: bioB (Shewmr4_2359): Biotin synthase (EC 2.8.1.6); bioF (Shewmr4_2358): 8-amino-7-oxononanoate synthase (EC 2.3.1.47); bioC (Shewmr4_2357): Biotin synthesis protein bioC; bioD (Shewmr4_2356): Dethiobiotin synthetase (EC 6.3.3.3).

Regulon: BirA regulon
Biological process: Biotin biosynthesis
Effector: Biotin
Regulator family: BirA
Regulator locus tag: Shewmr4_0182
Regulog: BirA - Shewanellaceae
